Oxypurinol
organism not stated, Comparative Toxicogenomics Database, MeSH D010117

Oxypurinol results in decreased activity of protein:
- XDH (PMID 11140358)
